MWP complex
Organism: Schizosaccharomyces pombe 972h-
Complex Portal accession: CPX-26534
Also called: Msd1-Wdr8-Pkl1 complex

Anchors microtubule minus ends to mitotic spindle pole bodies. The complex may also act as a physical barrier resisting the outward pushing forces generated by Cut7/kinesin-5.

Gene Ontology: spindle pole body anchor activity (GO:0140475); mitotic spindle pole body (GO:0044732); MWP complex (GO:1990811); microtubule anchoring at mitotic spindle pole body (GO:1990810)

Components:
1. klp1 (Kinesin-like protein 1, UniProt Q92376)
2. pi015 (Uncharacterized WD repeat-containing protein C32H8.09, UniProt Q96WW0)
3. mug172 (Meiotically up-regulated gene 172 protein, UniProt Q9P6R4)

Evidence: biological system reconstruction evidence based on inference from background scientific knowledge used in manual assertion (ECO:0005547)
References: PMID 25987607